Regulated operon: ydbM
Species: Bacillus subtilis 168
Database: DBTBS 4.1

Genes
Genes Synonyms Direction Genome position Function COG ID
ydbM
+ 505152..506297 COG1960I

Operon evidence: Genome analysis; downstream gene is on the opposite strand
Reference:

Promoters

Binding factor Regulation Location Absolute position Binding seq.(cis-element) Experimental evidence
YrzC Negative ND 505088..505151 AAAAATGGCAGGAAATCTATAATACATATTAAATTTATCGGAATTAAAACTGGGGGGCTGCCGG Even S, et al. (2006): GS HM AR

Terminator

Terminator sequence Absolute position Position from stop codon Free energy [kcal/mol] Downstream of
TTGAGTCATAAAAAAAAGAGCCTTACCGGCTCTTTTTATGTATTGTT
                 >>>>>     <<<<<
506304..506318
7..21
-9.5
ydbM
